SARS-CoV-2 virus dynamics ODE model parameterized using non-linear mixed effects fitting to longitudinal human data.
Publication: Modeling how antibody responses may determine the efficacy of COVID-19 vaccines | Pranesh Padmanabhan, Rajat Desikan, Narendra M. Dixit | Nature Computational Science , 2/ 2022 , Volume 2 , Issue 2 , pages: 123--131 , DOI: 10.1038/s43588-022-00198-0 | 1Clem Jones Centre for Ageing Dementia Research, Queensland Brain Institute, The University of Queensland, Brisbane, Queensland, Australia. 2Department of Chemical Engineering, Indian Institute of Science, Bangalore, India. 3Centre for Biosystems Science and Engineering, Indian Institute of Science, Bangalore, India. | Predicting the efficacy of COVID-19 vaccines would aid vaccine development and usage strategies, which is of importance given their limited supplies. Here we develop a multiscale mathematical model that proposes mechanistic links between COVID-19 vaccine efficacies and the neutralizing antibody (NAb) responses they elicit. We hypothesized that the collection of all NAbs would constitute a shape space and that responses of individuals are random samples from this space. We constructed the shape space by analyzing reported in vitro dose–response curves of ~80 NAbs. Sampling NAb subsets from the space, we reca- pitulated the responses of convalescent patients. We assumed that vaccination would elicit similar NAb responses. We devel- oped a model of within-host SARS-CoV-2 dynamics, applied it to virtual patient populations and, invoking the NAb responses above, predicted vaccine efficacies. Our predictions quantitatively captured the efficacies from clinical trials. Our study thus suggests plausible mechanistic underpinnings of COVID-19 vaccines and generates testable hypotheses for establishing them.

Format: MATLAB (Octave)

This describes PraneshPadmanabhan2022 - SARS-CoV-2 virus dynamics model (human) (BioModels MODEL2205010001).